Metabolism of lipids

Organism: Homo sapiens
Source: Reactome R-HSA-556833; GO: lipid metabolic process (GO:0006629)

Lipids are hydrophobic but otherwise chemically diverse molecules that play a wide variety of roles in human biology. They include ketone bodies, fatty acids, triacylglycerols, phospholipids and sphingolipids, eicosanoids, cholesterol, bile salts, steroid hormones, and fat-soluble vitamins. They function as a major source of energy (fatty acids, triacylglycerols, and ketone bodies), are major constituents of cell membranes (cholesterol and phospholipids), play a major role in their own digestion and uptake (bile salts), and participate in numerous signaling and regulatory processes (steroid hormones, eicosanoids, phosphatidylinositols, and sphingolipids) (Vance & Vance 2008 - URL).
The central steroid in human biology is cholesterol, obtained from animal fats consumed in the diet or synthesized de novo from acetyl-coenzyme A. (Vegetable fats contain various sterols but no cholesterol.) Cholesterol is an essential constituent of lipid bilayer membranes and is the starting point for the biosyntheses of bile acids and salts, steroid hormones, and vitamin D. Bile acids and salts are mostly synthesized in the liver. They are released into the intestine and function as detergents to solubilize dietary fats. Steroid hormones are mostly synthesized in the adrenal gland and gonads. They regulate energy metabolism and stress responses (glucocorticoids), salt balance (mineralocorticoids), and sexual development and function (androgens and estrogens). At the same time, chronically elevated cholesterol levels in the body are associated with the formation of atherosclerotic lesions and hence increased risk of heart attacks and strokes. The human body lacks a mechanism for degrading excess cholesterol, although an appreciable amount is lost daily in the form of bile salts and acids that escape recycling.
Aspects of lipid metabolism currently annotated in Reactome include lipid digestion, mobilization, and transport; fatty acid, triacylglycerol, and ketone body metabolism; peroxisomal lipid metabolism; phospholipid and sphingolipid metabolism; cholesterol biosynthesis; bile acid and bile salt metabolism; and steroid hormone biosynthesis.

Part of: Metabolism
Child pathways:
- Regulation of lipid metabolism by PPARalpha
- Fatty acid metabolism
- Sphingolipid metabolism
- Metabolism of steroids
- Biosynthesis of specialized proresolving mediators (SPMs)
- Phospholipid metabolism
- Wax and plasmalogen biosynthesis
- Lipid particle organization
- Triglyceride metabolism
- Ketone body metabolism

Genes (sub-pathways included) (758): A4GALT, AACS, ABCA1, ABCB11, ABCB4, ABCC1, ABCC3, ABCD1, ABCG2, ABHD3, ABHD4, ABHD5, ACAA1, ACAA2, ACACA, ACACB, ACAD10, ACAD11, ACADL, ACADM, ACADS, ACADVL, ACAT1, ACAT2, ACBD4, ACBD5, ACBD6, ACBD7, ACER1, ACER2, ACER3, ACHE, ACLY, ACOT1, ACOT11, ACOT12, ACOT13, ACOT2, ACOT4, ACOT7, ACOT7L, ACOT8, ACOT9, ACOX1, ACOX2, ACOX3, ACOXL, ACP6, ACSBG1, ACSBG2, ACSF2, ACSF3, ACSL1, ACSL3, ACSL4, ACSL5, ACSL6, ACSM3, ACSM6, ACSS3, AGK, AGMO, AGPAT1, AGPAT2, AGPAT3, AGPAT4, AGPAT5, AGPS, AGT, AHR, AHRR, AKR1B1, AKR1B15, AKR1C1, AKR1C2, AKR1C3, AKR1C4, AKR1D1, ALAS1, ALB, ALDH3A2, ALDH3B1, ALDH3B2, ALOX12, ALOX12B, ALOX15, ALOX15B, ALOX5, ALOX5AP, ALOXE3, ALPI, AMACR, ANGPTL4, ANKRD1, APOA1, APOA2, APOA5, ARF1, ARF3, ARNT, ARNT2, ARSA, ARSB, ARSD, ARSF, ARSG, ARSH, ARSI, ARSJ, ARSK, ARSL, ARV1, ASAH1, ASAH2, AWAT1, AWAT2, B3GALNT1, B3GALT4, B3GNT5, B4GALNT1, B4GALT5, B4GALT6, BAAT, BCHE, BDH1, BDH2, BMAL1, BMX, CARM1, CAV1, CBR1, CBR4, CCNC, CD36, CDIPT, CDK19, CDK8, CDS1, CDS2, CEPT1, CERK, CERS1, CERS2, CERS3, CERS4, CERS5, CERS6, CERT1, CGA, CH25H, CHAT, CHD9, CHKA, CHKB, CHPT1, CIDEA, CIDEC, CLOCK, CPNE1, CPNE3, CPNE6, CPNE7, CPT1A, CPT1B, CPT2, CRAT, CREBBP, CRLS1, CROT, CSNK1G2, CSNK2A1, CSNK2A2, CSNK2B, CTSA, CUBN, CYB5B, CYP11A1, CYP11B1, CYP11B2, CYP17A1, CYP19A1, CYP1A1, CYP1A2, CYP1B1, CYP21A2, CYP24A1, CYP27A1, CYP27B1, CYP2C19, CYP2C8, CYP2C9, CYP2D6, CYP2E1, CYP2J2, CYP2R1, CYP2U1, CYP39A1, CYP3A4, CYP46A1, CYP4A11, CYP4A22, CYP4B1, CYP4F11, CYP4F2, CYP4F22, CYP4F3, CYP4F8, CYP51A1, CYP7A1, CYP7B1, CYP8B1, DBI, DDHD1, DDHD2, DECR1, DECR2, DEGS1, DEGS2, DGAT1, DGAT2, DGAT2L6, DHCR24, DHCR7, DHRS7B, DPEP1, DPEP2, EBP, ECHS1, ECI1, ECI2, EHHADH, ELOVL1, ELOVL2, ELOVL3, ELOVL4, ELOVL5, ELOVL6, ELOVL7, ENPP6, ENPP7, EP300, EPHX2, ESRRA, ETNK1, ETNK2, ETNPPL, FA2H, FAAH, FAAH2, FABP1, FABP12, FABP2, FABP3, FABP4, FABP5, FABP6, FABP7, FABP9, FADS1, FADS2, FAM120B, FAR1, FAR2, FASN, FDFT1, FDPS, FDX1, FDX2, FDXR, FHL2, FIG4, FITM1, FITM2, FUT1, FUT2, G0S2, GAL3ST1, GALC, GBA1, GBA2, GBA3, GC, GDE1, GDPD1, GDPD3, GDPD5, GGPS1, GGT1, GGT5, GK, GK2, GK3, GLA, GLB1, GLB1L, GLB1L2, GLB1L3, GLIPR1, GM2A, GNPAT, GPAM, GPAT2, GPAT3, GPAT4, GPCPD1, GPD1, GPD1L, GPD2, GPS2, GPX1, GPX2, GPX4, GRHL1, GSTM4, HACD1, HACD2, HACD3, HACD4, HACL1, HADH, HADHA, HADHB, HAO2, HDAC3, HELZ2, HEXA, HEXB, HILPDA, HMGCL, HMGCLL1, HMGCR, HMGCS1, HMGCS2, HPGD, HPGDS, HSD11B1, HSD11B2, HSD17B1, HSD17B11, HSD17B12, HSD17B13, HSD17B14, HSD17B2, HSD17B3, HSD17B4, HSD17B7, HSD17B8, HSD3B1, HSD3B2, HSD3B7, HTD2, IDI1, IDI2, INPP4A, INPP4B, INPP5D, INPP5E, INPP5F, INPP5J, INPP5K, INPPL1, INSIG1, INSIG2, KDSR, KPNB1, LBR, LCLAT1, LDLRAP1, LGMN, LHB, LIPE, LIPH, LIPI, LPCAT1, LPCAT2, LPCAT3, LPCAT4, LPGAT1, LPIN1, LPIN2, LPIN3, LRP2, LSS, LTA4H, LTC4S, M6PR, MAPKAPK2, MBOAT1, MBOAT2, MBOAT7, MBTPS1, MBTPS2, MCAT, MCEE, ME1, MECR, MED1, MED10, MED11, MED12, MED13, MED13L, MED14, MED15, MED16, MED17, MED18, MED19, MED20, MED21, MED22, MED23, MED24, MED25, MED26, MED27, MED28, MED29, MED30, MED31, MED4, MED6, MED7, MED8, MED9, MFSD2A, MFSD2B, MGLL, MID1IP1, MIGA1, MIGA2, MLYCD, MMAA, MMUT, MOGAT1, MOGAT2, MOGAT3, MORC2, MSMO1, MTF1, MTM1, MTMR1, MTMR10, MTMR12, MTMR14, MTMR2, MTMR3, MTMR4, MTMR6, MTMR7, MTMR8, MTMR9, MVD, MVK, NCOA1, NCOA2, NCOA3, NCOA6, NCOR1, NCOR2, NDUFAB1, NEU1, NEU2, NEU3, NEU4, NFYA, NFYB, NFYC, NPAS2, NR1D1, NR1H2, NR1H3, NR1H4, NRF1, NSDHL, NUDT19, NUDT7, OCRL, OLAH, ORMDL1, ORMDL2, ORMDL3, OSBP, OSBPL10, OSBPL1A, OSBPL2, OSBPL3, OSBPL5, OSBPL6, OSBPL7, OSBPL8, OSBPL9, OXCT1, OXCT2, PCCA, PCCB, PCTP, PCYT1A, PCYT1B, PCYT2, PECR, PEMT, PEX11A, PGP, PGS1, PHOSPHO1, PHYH, PI4K2A, PI4K2B, PI4KA, PI4KB, PIAS4, PIK3C2A, PIK3C2B, PIK3C2G, PIK3C3, PIK3CA, PIK3CB, PIK3CD, PIK3CG, PIK3R1, PIK3R2, PIK3R3, PIK3R4, PIK3R5, PIK3R6, PIKFYVE, PIP4K2A, PIP4K2B, PIP4K2C, PIP4P1, PIP5K1A, PIP5K1B, PIP5K1C, PISD, PITPNB, PITPNM1, PITPNM2, PITPNM3, PLA1A, PLA2G10, PLA2G12A, PLA2G15, PLA2G1B, PLA2G2A, PLA2G2D, PLA2G2E, PLA2G2F, PLA2G3, PLA2G4A, PLA2G4B, PLA2G4C, PLA2G4D, PLA2G4E, PLA2G4F, PLA2G5, PLA2G6, PLA2R1, PLAAT1, PLAAT2, PLAAT3, PLAAT4, PLAAT5, PLB1, PLBD1, PLD1, PLD2, PLD3, PLD4, PLD6, PLEKHA1, PLEKHA2, PLEKHA3, PLEKHA4, PLEKHA5, PLEKHA6, PLEKHA8, PLIN1, PLIN2, PLIN3, PLPP1, PLPP2, PLPP3, PLPP6, PMVK, PNPLA2, PNPLA3, PNPLA4, PNPLA5, PNPLA6, PNPLA7, PNPLA8, POMC, PON1, PON2, PON3, PPARA, PPARD, PPARG, PPARGC1A, PPARGC1B, PPM1L, PPP1CA, PPP1CB, PPP1CC, PPT1, PPT2, PRKAA2, PRKAB2, PRKACA, PRKACB, PRKACG, PRKAG2, PRKD1, PRKD2, PRKD3, PRXL2B, PSAP, PTDSS1, PTDSS2, PTEN, PTGDS, PTGES, PTGES2, PTGES3, PTGIS, PTGR1, PTGR2, PTGS1, PTGS2, PTPMT1, PTPN13, RAB14, RAB4A, RAB5A, RAN, RGL1, RORA, RUFY1, RXRA, RXRB, SACM1L, SAMD8, SAR1B, SBF1, SBF2, SC5D, SCAP, SCD, SCD5, SCP2, SEC23A, SEC24A, SEC24B, SEC24C, SEC24D, SELENOI, SERPINA6, SGMS1, SGMS2, SGPL1, SGPP1, SGPP2, SIN3A, SIN3B, SLC10A1, SLC10A2, SLC22A5, SLC25A17, SLC25A20, SLC27A1, SLC27A2, SLC27A3, SLC27A5, SLC44A1, SLC44A2, SLC44A3, SLC44A4, SLC44A5, SLC51A, SLC51B, SLCO1A2, SLCO1B1, SLCO1B3, SMARCD3, SMPD1, SMPD2, SMPD3, SMPD4, SP1, SPHK1, SPHK2, SPNS2, SPTLC1, SPTLC2, SPTLC3, SPTSSA, SPTSSB, SQLE, SRD5A1, SRD5A2, SRD5A3, SREBF1, SREBF2, ST3GAL2, ST3GAL3, ST3GAL5, ST6GALNAC5, ST6GALNAC6, ST8SIA5, STAR, STARD10, STARD3, STARD3NL, STARD4, STARD5, STARD6, STARD7, STS, SULT2A1, SUMF1, SUMF2, SUMO2, SYNJ1, SYNJ2, TAFAZZIN, TBL1X, TBL1XR1, TBXAS1, TECR, TECRL, TGS1, THEM4, THEM5, THRAP3, THRSP, TIAM2, TIPE1, TIPE2, TIPE3, TM7SF2, TMEM86B, TNFAIP8, TNFRSF21, TPTE, TPTE2, TRIB3, TSPO, TSPOAP1, TXNRD1, UBE2I, UGCG, UGT1A9, UGT8, VAC14, VAPA, VAPB, VDR